Pathway: AMP biosynthesis via salvage pathway
Organism: Stochomys longicaudatus (Target rat)

Class: Purine metabolism

Sub-pathway: AMP from adenine
Step 1 of 1: Adenine phosphoribosyltransferase, gene APRT, UniProt P47958, EC 2.4.2.7
  AMP + diphosphate = 5-phospho-alpha-D-ribose 1-diphosphate + adenine [RHEA:16609]
  Location: Cytoplasm
  Function: Catalyzes a salvage reaction resulting in the formation of AMP, that is energically less costly than de novo synthesis.
  Evidence for the pathway: by similarity
